Pathway figure: Adenosine receptor (AR) agonists for treatment of NAFLD
Paper: Therapeutic Targets, Novel Drugs, and Delivery Systems for Diabetes associated NAFLD and Liver Fibrosis. Virender Kumar, et al. Adv Drug Deliv Rev. ;176:113888-113888. PMC8440458, F8

Caption: A) The role of ARs in inflammatory responses in NAFLD. ARs are G protein-coupled receptors (GPCRs) that regulate adenylyl cyclase (AC) activity. A3AR stimulation triggers increase of AC activity and cAMP production. cAMP activates protein kinase B (PKB), which is a negative regulator of inflammatory NF-kB pathway and glycogen synthase kinase 3 beta (GSK-3β) mediated cell apoptosis. B) There are various AR inhibitors. Namodenoson, a potent and selective A3AR agonist was evaluated in Phase 2 trials for the treatment of NAFLD and NASH. The drug successfully met the endpoints with 60 patients and the optimal dosage. The Phase IIb NASH trial of namodenoson is currently underway.
